MNXR156124: Delta-3(Z)-Delta-2(E)-enoyl-CoA isomerase (16:4(3E,7Z,10Z,13Z))

Reaction: (2E,7Z,10Z,13Z)-hexadecatetraenoyl-CoA (MNXM1093106) = (3E,7Z,10Z,13Z)-hexadecatetraenoyl-CoA (MNXM1093113)
Not balanced or not checked.

The same reaction in each source database:
- BiGG ECOAI164_3E7Z10Z13Z_x (Delta-3(Z)-Delta-2(E)-enoyl-CoA isomerase (16:4(3E,7Z,10Z,13Z))): (2E,7Z,10Z,13Z)-hexadecatetraenoyl-CoA = (3E,7Z,10Z,13Z)-hexadecatetraenoyl-CoA
